Activated CD47 is a proximate regulator of multiple cell survival and cell death pathways
Activated CD47 regulates multiple vascular and stress responses: implications for acute kidney injury and its management. Natasha M. Rogers, et al. Am J Physiol Renal Physiol. 2012 Oct 15;303(8):F1117-F1125. PMC3469673, F1

Activated CD47 is a proximate regulator of multiple cell survival and cell death pathways. CD47 is a potent and redundant inhibitor of the canonical nitric oxide (NO) pathway, limiting endothelial NO synthase (eNOS) activation (), soluble guanylyl cyclase (sGC) stimulation (), and the downstream cGMP target PKG (). Thrombospondin-1 (TSP1) activation of CD47 decreases VEGF signaling by altering CD47 and VEGF receptor (VEGFR2) coassociation (), to limit both NO-dependent and -independent effects of VEGF. TSP1, presumably via CD47, inhibits adenylyl cyclase to limit cAMP production (). CD47 also limits mitochondrial energetics and promotes reactive oxygen species (ROS) and programmed cell death ().

Text mining of the figure suggests these Homo sapiens genes: CD47, SRC, GC, BNIP3, PDK1
